MNXR150098: R07860

Reaction: Lecithin (MNXM1107699) + H2O (WATER) = (9Z,12Z,15Z)-octadecatrienoate (MNXM1108303) + 3-Lysolecithin (MNXM733538)
Not balanced or not checked.
EC numbers: 3.1.1.32 (phospholipase A1)

The same reaction in each source database:
- ModelSEED rxn07650 (R07860): H2O + Lecithin = 3-Lysolecithin + Linolenate
